propionate (Homo sapiens): relations recorded in Recon X
Pathway Commons derived these pairs by rule from the database's reactions. Any PMIDs belong to those reactions, and may not test the pair.

propionate is produced from propanoyl-AMP [PMID 1924964, 2009071, 2884217, 7341659, 10843999]; propionyl-CoA(4-) [PMID 11013297].
propionate is used to produce adenosine 5'-monophosphate [PMID 10843999, 11150295, 12623130]; propanoyl-AMP [PMID 1924964, 2009071, 2884217, 7341659, 10843999]; propionyl-CoA(4-) [PMID 10843999, 11013297, 11150295, 12623130].
propionate reacts with coenzyme A(4-) [PMID 10843999, 11013297, 11150295, 12623130].